Curated chemical-gene interactions, Comparative Toxicogenomics Database
Organism: Mus musculus

Interactions in context:
- the compound binds to and results in increased activity of NR1I2 protein (PMID 21115097)
- the compound metabolite binds to and results in increased activity of NR1I2 protein (PMID 21115097)

Compound: butamifos (MeSH C549110)
